Reaction: PMF (MNXM01) [side 1] + aldehydo-D-glucuronate (MNXM147428) [side 1] = PMF (MNXM01) [side 2] + aldehydo-D-glucuronate (MNXM147428) [side 2]
Mass and charge balanced. Transport between compartments.
Compounds:
- PMF (MNXM01; mnx:PMF), H, charge 1, SMILES [H+]
- aldehydo-D-glucuronate (MNXM147428; chebi:142686), C6H9O7, charge -1, SMILES O=C[C@H](O)[C@@H](O)[C@H](O)[C@H](O)C(=O)[O-]

The same reaction in each source database:
- MetaCyc: D-glucuronate [outside] + H+ [outside] <=> D-glucuronate [inside] + H+ [inside]
- Rhea: aldehydo-D-glucuronate(in) + H(+)(in) = aldehydo-D-glucuronate(out) + H(+)(out)
- ModelSEED: H+ [outside] + GLUCURONATE [outside] = H+ [inside] + GLUCURONATE [inside]

Names: D-glucuronate:proton symport; Transport of D-glucuronate; TRANS-RXN-35.cp

Source identifiers: MetaCyc TRANS-RXN-35, Rhea 28955, ModelSEED rxn29096
MetaNetX MNXR197236
